Target: Dopamine beta-hydroxylase (dopamine beta-monooxygenase)
Class: enzyme
Family: Catecholamine turnover
Genes: human DBH; mouse Dbh; rat Dbh

Ligands:
- nepicastat (inhibitor, inhibition, selective; pIC50 8.0; human; PMID 9283721)